Organism: Saccharomyces cerevisiae S288C
Assembly: Heterotrimer

Components:
- SNC1 (Synaptobrevin homolog 1, UniProt P31109), 1 copy
- SSO1 (Protein SSO1, UniProt P32867), 1 copy
- SEC9 (Protein transport protein SEC9, UniProt P40357), 1 copy

Evidence: physical interaction evidence used in manual assertion (ECO:0000353); wwpdb:3B5N
References: PMID 19502581, PMID 11001046, PMID 28112172, PMID 20521906, PMID 17090679, PMID 24119662, PMID 16912714

Complex: Vesicular SNARE complex SSO1-SEC9-SNC1
Complex Portal accession: CPX-1365
Also called: Soluble N-ethylmaleimide-sensitive factor (NSF) attachment receptor complex

An exocytic SNARE complex required for the fusion of post-Golgi secretory vesicles with the plasma membrane and is active primarily in vegetative cells. Mediates membrane fusion through the spontaneous assembly of four complementary SNARE (soluble N-ethylmaleimide-sensitive factor attachment protein receptors) motifs. SNAREs bind to each other in-trans, that is, with SNAREs anchored in each apposed tethered membrane. The assembly process leads to a tight connection between the linked membranes and initiates membrane fusion.

Properties: When interacting sets of SNAREs are combined, the SNARE motifs spontaneously associate to form elongated coiled coils of four intertwined, parallel alpha-helices (a SNAREpin), with each helix being provided by a different SNARE motif. The centre of the bundle contains 16 stacked layers of interacting side chains. These layers are largely hydrophobic, except for a central 0 layer that contains three highly conserved glutamine (Q) residues and one highly conserved arginine (R) residue. SNARE motifs are classified into Qa-, Qb-, Qc- and R-SNAREs and the hetero-oligomeric SNARE complexes that drive membrane fusion require that each parallel four-helix bundle is invariant and contains one each of the Qa-, Qb-, Qc- and R-SNAREs. SEC9 provides both Qb and Qc SNAREpin from its N- and C-terminal SNARE domain respectively. SSO1 contains an autoinhibitory domain that can prevent premature binary SSO1-SEC9 complex assembly.

Gene Ontology: plasma membrane (GO:0005886); Golgi vesicle fusion to target membrane (GO:0048210); Golgi to plasma membrane transport (GO:0006893); intracellular protein transport (GO:0006886); vesicle fusion (GO:0006906); SNARE complex (GO:0031201); vesicle fusion to plasma membrane (GO:0099500)